Pathway figure: Proposed model for effect of the R69L substitution on interaction specificity with protein partners and consequently on trans-activation properties of VvMYB5b in tobacco flowers
Paper: A single amino acid change within the R2 domain of the VvMYB5b transcription factor modulates affinity for protein partners and target promoters selectivity. Imène Hichri, et al. BMC Plant Biol. 2011;11:117-117. PMC3240579, F6

Caption: Proposed model for effect of the R69L substitution on interaction specificity with protein partners and consequently on trans-activation properties of VvMYB5b in tobacco flowers. X, Y and Z indicate endogenous transcription factors expressed in corolla and/or stamens of tobacco flowers. MYB is a tobacco endogenous transcription factor normally expressed in petals and involved in anthocyanin synthesis in cooperation with endogenous partner, such as a bHLH protein. In transgenic petals, both VvMYB5b (mutated or normal) are able to recognize endogenous partners and to activate promoters of CHS and ANS encoding genes. In the particular case of NtDFR promoter, our results suggest the R69L mutation may change the DNA binding specificity of the protein complex, because VvMYB5bL activated NtDFR transcription, contrary to VvMYB5R. In wild-type stamens, anthocyanin biosynthetic pathway is not active, but transcription factors (Y) involved in other processes should be present. In transgenic stamens, VvMYB5bR may be able to recognize this(ese) partner(s) to activate promoters, while VvMYB5bL may not. Putative WDR factors, which have been shown in numerous models to be part of the complex, are not indicated in the figure.
